Squamous cell carcinoma
KEGG disease H00040
Category: Cancer

Non-melanoma skin cancer, i.e. basal cell carcinoma (BCC) and squamous cell carcinoma (SCC) are the most frequent tumors and their number is still increasing world- wide. Approximately 200000 cases of SCC develop per year, causing about 2000 deaths. Unlike BCCs, which have no known precursor lesions, SCCs can emerge from actinic keratoses. As with BCC, risk for development of SCC is strongly influenced by the nature and dose of UV radiation and genetic backgrounds that regulate that interaction. Mutations in TP53 have been described in actinic keratoses, in situ SCC, and invasive SCC with UV signature lesions common, and a reported mutation rate as high as 45%. As with TP53, UV-induced mutations in HRAS and KRAS have also been characterized in both actinic keratoses and SCC. The reported frequency of RAS mutations in SCCs ranges from approximately 10% to almost 50%. Several recent studies have also reported mutations of p16 in up to 24% of SCCs. In addition to UV, a pathogenic role for human papillomavirus (HPV) in the development of SCC has also been proposed.

Genes
- p53 (mutation) (tumor protein p53)
- p16/INK4A (mutation) (cyclin dependent kinase inhibitor 2A)
- H-ras (mutation) (HRas proto-oncogene, GTPase)
- K-ras (mutation) (KRAS proto-oncogene, GTPase)

Pathogens
- Human papillomavirus types 5, 8

Drugs
- Bleomycin sulfate
- Pembrolizumab
- Pembrolizumab and berahyaluronidase alfa
- Cemiplimab
- Cosibelimab

Classification
- Human diseases in ICD-11 classification > 02 Neoplasms > Malignant neoplasms, except primary neoplasms of lymphoid, haematopoietic, central nervous system or related tissues > Malignant neoplasms, stated or presumed to be primary, of specified sites, except of lymphoid, haematopoietic, central nervous system or related tissues > Malignant neoplasms of skin > 2C31  Squamous cell carcinoma of skin

Cross-references
- ICD-11: 2C31
- MeSH: D002294

References
- Tsai KY and Tsao H. The genetics of skin cancer. Am J Med Genet C Semin Med Genet 131C:82-92 (2004) doi:10.1002/ajmg.c.30037
- Tsao H. Genetics of nonmelanoma skin cancer. Arch Dermatol 137:1486-92 (2001) doi:10.1001/archderm.137.11.1486
- Accardi R and Gheit T. Cutaneous HPV and skin cancer. Presse Med 43:e435-43 (2014) doi:10.1016/j.lpm.2014.08.008
- Nindl I et al. Human papillomaviruses and non-melanoma skin cancer: basic virology and clinical manifestations. Dis Markers 23:247-59 (2007) doi:10.1155/2007/942650
- Tiu J et al. Molecular basis of posttransplant squamous cell carcinoma: the potential role of cyclosporine a in carcinogenesis. Laryngoscope 116:762-9 (2006) doi:10.1097/01.mlg.0000205170.24517.28
- Luch A. Nature and nurture - lessons from chemical carcinogenesis. Nat Rev Cancer 5:113-25 (2005) doi:10.1038/nrc1546
- Abnet CC. Carcinogenic food contaminants. Cancer Invest 25:189-96 (2007) doi:10.1080/07357900701208733
- Boffetta P et al. Cancer risk from occupational and environmental exposure to polycyclic aromatic hydrocarbons. Cancer Causes Control 8:444-72 (1997) PMID:9498904
- Tolbert PE. Oils and cancer. Cancer Causes Control 8:386-405 (1997) PMID:9498901
- Takeuchi Y et al. Immunohistochemical analyses of p63 expression in cutaneous tumours. Br J Dermatol 153:1230-2 (2005) doi:10.1111/j.1365-2133.2005.06952.x
- Park HR et al. Expression profiles of p63, p53, survivin, and hTERT in skin tumors. J Cutan Pathol 31:544-9 (2004) doi:10.1111/j.0303-6987.2004.00228.x
